4(2'-aminoethyl)amino-1,8-dimethylimidazo(1,2-a)quinoxaline
organism not stated, Comparative Toxicogenomics Database, MeSH C471109

4(2'-aminoethyl)amino-1,8-dimethylimidazo(1,2-a)quinoxaline results in decreased susceptibility to protein:
- IL1B (PMID 24962570)

Interactions in context:
- 4(2'-aminoethyl)amino-1,8-dimethylimidazo(1,2-a)quinoxaline inhibits the reaction [IL1B protein results in decreased expression of SOX9 protein] (PMID 24962570)
